Pathway figure: Post-diapause transcriptomic restarts: insight from a high-latitude copepod
Paper: Post-diapause transcriptomic restarts: insight from a high-latitude copepod. Vittoria Roncalli, et al. BMC Genomics. 2021;22:409. PMC8176732, F4

Caption: Tricarboxylic acid cycle (TCA) and oxidative phosphorylation. a Schematic representation for tricarboxylic acid cycle (TCA) adapted from Wikimedia Commons (https://commons.wikimedia.org/wiki/File:Cycle_de_krebs.png). For each step of the TCA cycle intermediate products, enzymes (bold) and coenzymes (FAD and NAD+) are indicated. For each enzyme, heatmaps show relative expression (z-score)in females from T0 to T14d. b KEGG pathway diagram (map 00190) including gene expression results for the five genes among the DEGs in N. flemingeri. The upper part of the figure shows the five respiratory chain complexes with the corresponding E.C. numbers for each enzyme. In the bottom part, heatmaps show relative expression (z-score) of each enzyme associated with the respiratory chain complex in females from T0 to T14d. All enzymes shown were identified as DEGs. Copyright permission to use and adapt the KEGG map 00190 has been granted from KEGG database []
